Receptor: SLC22A11
Organism: Homo sapiens
Protein name: Solute carrier family 22 member 11

Ligands in cell-cell communication lists:
Ibuprofen: listed by MetaLinksDB; metabolite inhibition; score 724
Indomethacin: listed by MetaLinksDB; metabolite inhibition; score 700
Ketoprofen: listed by MetaLinksDB; metabolite inhibition; score 753
Probenecid: listed by MetaLinksDB; metabolite inhibition; score 976